Organism: Homo sapiens
Source: CollecTRI2
Regulator class: DNA-binding transcription factor
Content: signed links from curated resources and from text mining of abstracts (ExTRI2); counts in brackets are statements of an increase or a decrease

Activated targets (1):
- TP53 (tumor protein p53): ExTRI2 (2 up, 0 down); PMID 34944103

Repressed targets (1):
- CASP3 (caspase 3): ExTRI2; PMID 28260108

Regulator: GATAD2A (GATA zinc finger domain containing 2A)
